Organism: Salmonella dublin (strain CT_02021853)

Sub-pathway: ADP-L-glycero-beta-D-manno-heptose from D-glycero-beta-D-manno-heptose 7-phosphate
Step 1 of 4: Bifunctional protein HldE, gene hldE (SeD_A3556), UniProt B5FHT5, EC 2.7.1.167, 2.7.7.70
  D-glycero-beta-D-manno-heptose 7-phosphate + ATP = D-glycero-beta-D-manno-heptose 1,7-bisphosphate + ADP + H(+) [RHEA:27473]
  D-glycero-beta-D-manno-heptose 1-phosphate + ATP + H(+) = ADP-D-glycero-beta-D-manno-heptose + diphosphate [RHEA:27465]
  Function: Catalyzes the phosphorylation of D-glycero-D-manno-heptose 7-phosphate at the C-1 position to selectively form D-glycero-beta-D-manno-heptose-1,7-bisphosphate.
  Function: Catalyzes the ADP transfer from ATP to D-glycero-beta-D-manno-heptose 1-phosphate, yielding ADP-D-glycero-beta-D-manno-heptose.
  Evidence for the pathway: by sequence model
Step 3 of 4: Bifunctional protein HldE, gene hldE (SeD_A3556), UniProt B5FHT5, EC 2.7.1.167, 2.7.7.70
  D-glycero-beta-D-manno-heptose 7-phosphate + ATP = D-glycero-beta-D-manno-heptose 1,7-bisphosphate + ADP + H(+) [RHEA:27473]
  D-glycero-beta-D-manno-heptose 1-phosphate + ATP + H(+) = ADP-D-glycero-beta-D-manno-heptose + diphosphate [RHEA:27465]
  Function: Catalyzes the phosphorylation of D-glycero-D-manno-heptose 7-phosphate at the C-1 position to selectively form D-glycero-beta-D-manno-heptose-1,7-bisphosphate.
  Function: Catalyzes the ADP transfer from ATP to D-glycero-beta-D-manno-heptose 1-phosphate, yielding ADP-D-glycero-beta-D-manno-heptose.
  Evidence for the pathway: by sequence model
Step 4 of 4: ADP-L-glycero-D-manno-heptose-6-epimerase, gene hldD (SeD_A4096), UniProt B5FLI8, EC 5.1.3.20
  ADP-D-glycero-beta-D-manno-heptose = ADP-L-glycero-beta-D-manno-heptose [RHEA:17577]
  Cofactors: NADP(+)
  Function: Catalyzes the interconversion between ADP-D-glycero-beta-D-manno-heptose and ADP-L-glycero-beta-D-manno-heptose via an epimerization at carbon 6 of the heptose.
  Evidence for the pathway: by sequence model

Pathway: ADP-L-glycero-beta-D-manno-heptose biosynthesis (nucleotide-sugar biosynthesis) in Salmonella dublin (strain CT_02021853).
